Curated chemical-gene interactions, Comparative Toxicogenomics Database
Organism: Danio rerio

Effects on cell and tissue processes:
- the compound inhibits the reaction [NANSA gene mutant form results in decreased bone development], in Bone and Bones (PMID 27213289)
- Benzoic Acid inhibits the reaction [[Valproic Acid affects N-acetylneuraminate metabolic process] which results in increased abundance of the compound], in Embryo, Nonmammalian (PMID 38888055)
- Morphine inhibits the reaction [[Pentylenetetrazole affects N-acetylneuraminate metabolic process] which results in increased abundance of the compound], in Embryo, Nonmammalian (PMID 35866229)
- [Pentylenetetrazole affects N-acetylneuraminate metabolic process] which results in increased abundance of the compound, in Embryo, Nonmammalian (PMID 35866229)
- [Valproic Acid affects N-acetylneuraminate metabolic process] which results in increased abundance of the compound, in Embryo, Nonmammalian (PMID 38888055)
- Valproic Acid inhibits the reaction [[Pentylenetetrazole affects N-acetylneuraminate metabolic process] which results in increased abundance of the compound], in Embryo, Nonmammalian (PMID 35866229)

Compound: N-Acetylneuraminic Acid (MeSH D019158)
